SKIC2: pathway-derived functional interactions
Reactome functional interaction network. Organism: Homo sapiens.

- SKIC2 is functionally linked, without direction, to [same complex] DIS3, EXOSC1, EXOSC2, EXOSC3, EXOSC4, EXOSC5, EXOSC6, EXOSC7, EXOSC8, EXOSC9, HBS1L, SKIC3, SKIC8.